Regulation network diagram of differentially expressed DEGs in MAPK signal transduction in alfalfa seeds treated with NaCl, CaCl2 and NaCl + CaCl2 for 7 days after germination
Study on the mechanism of exogenous CaCl2 regulating cell growth and development to alleviate salt tolerance of alfalfa (Medicago sativa). Huhu Liu, et al. Front Plant Sci. 2025;16(NA). PMC12261454, F8

Regulation network diagram of differentially expressed DEGs in MAPK signal transduction in alfalfa seeds treated with NaCl, CaCl2 and NaCl + CaCl2 for 7 days after germination. (According to the KEGG database and related literature, the pathway network diagram was drawn. The red border was the KEGG node of the up-regulated gene, and the yellow border was the KEGG node containing the up-regulated and down-regulated genes)
